Trehalose degradation in Escherichia coli (strain SMS-3-5 / SECEC)

Class: Glycan degradation

Sub-pathway: D-glucose from alpha,alpha-trehalose
Step 1 of 1: Cytoplasmic trehalase, gene treF (EcSMS35_3823), UniProt B1LJ63, EC 3.2.1.28
  alpha,alpha-trehalose + H2O = alpha-D-glucose + beta-D-glucose [RHEA:32675]
  Location: Cytoplasm
  Function: Hydrolyzes trehalose to glucose. Could be involved, in cells returning to low osmolarity conditions, in the utilization of the accumulated cytoplasmic trehalose, which was synthesized in response to high osmolarity.
  Evidence for the pathway: by sequence model
